Deoxyloganin
KEGG compound C06071
Also called: 7-Deoxyloganin

Properties
- Formula: C17H26O9
- Exact mass: 374.1577
- Mol weight: 374.38

Reactions
- Deoxyloganin + [Reduced NADPH---hemoprotein reductase] + Oxygen <=> Loganin + [Oxidized NADPH---hemoprotein reductase] + H2O (R03556, EC 1.14.14.85)
- UDP-glucose + 7-Deoxyloganetin <=> UDP + Deoxyloganin (R10835, EC 2.4.1.324)

Pathways
- Monoterpenoid biosynthesis (map00902)
- Biosynthesis of terpenoids and steroids (map01062)
- Metabolic pathways (map01100)
- Biosynthesis of secondary metabolites (map01110)

Classification
- Lipids > PR  Prenol lipids > PR01 Isoprenoids > PR0102 C10 isoprenoids (monoterpenes) > PR010207 Iridoid, 10-alkyliridoid and secoiridoid monoterpenoids
- Phytochemical compounds > Terpenoids > Monoterpenoids (C10) > Iridoids

Cross-references
- CAS: 26660-57-1
- PubChem: 8338
- ChEBI: 18370
- LIPIDMAPS: LMPR0102070005
- KNApSAcK: C00003077
- J-GLOBAL: J17.142E
